Adenosylcobalamin biosynthesis in Saccharophagus degradans (strain 2-40 / ATCC 43961 / DSM 17024)

Class: Cofactor biosynthesis

Member: Cobyric acid synthase, gene cobQ (Sde_0240), UniProt Q21P75
  Function: Catalyzes amidations at positions B, D, E, and G on adenosylcobyrinic A,C-diamide. NH(2) groups are provided by glutamine, and one molecule of ATP is hydrogenolyzed for each amidation.
  Evidence for the pathway: by sequence model

Sub-pathway: precorrin-2 from uroporphyrinogen III
Step 1 of 1: Siroheme synthase, gene cysG (Sde_1698), UniProt Q21K21, EC 2.1.1.107, 1.3.1.76, 4.99.1.4
  uroporphyrinogen III + 2 S-adenosyl-L-methionine = precorrin-2 + 2 S-adenosyl-L-homocysteine + H(+) [RHEA:32459]
  precorrin-2 + NAD(+) = sirohydrochlorin + NADH + 2 H(+) [RHEA:15613]
  siroheme + 2 H(+) = sirohydrochlorin + Fe(2+) [RHEA:24360]
  Evidence for the pathway: by sequence model

Sub-pathway: sirohydrochlorin from precorrin-2
Step 1 of 1: Siroheme synthase, gene cysG (Sde_1698), UniProt Q21K21, EC 2.1.1.107, 1.3.1.76, 4.99.1.4
  uroporphyrinogen III + 2 S-adenosyl-L-methionine = precorrin-2 + 2 S-adenosyl-L-homocysteine + H(+) [RHEA:32459]
  precorrin-2 + NAD(+) = sirohydrochlorin + NADH + 2 H(+) [RHEA:15613]
  siroheme + 2 H(+) = sirohydrochlorin + Fe(2+) [RHEA:24360]
  Evidence for the pathway: by sequence model
